Organism: Homo sapiens
Source: scConnect, family

Members (3):
ASIC1, ASIC2, ASIC3

Category: Acid-sensing (proton-gated) ion channels (ASICs)